ENOPH1 (enolase-phosphatase 1)
Signalling relations curated in SPIKE. Organism: Homo sapiens.

Interacts with: RANBP2 [PMID 15582666]; RPA1 [PMID 14747526]; RPS27 (Y2H) [PMID 16169070]; TRIP13 (Y2H) [PMID 9223484]; BRD4 [PMID 17023018]; SMARCB1 (IP) [PMID 10365963]; SUMO2 [PMID 15582666]; H1-0 [PMID 9499053]; TTK (Y2H) [PMID 16169070]; UBE2I (Y2H) [PMID 9223484]; SUMO1 [PMID 10871618]; PIAS2 [PMID 15582666]; PIAS1 [PMID 15582666]; POLA1 (Y2H) [PMID 10873756]